Reactive Oxygen Species in Plants: From Source to Sink
Reactive Oxygen Species in Plants: From Source to Sink. Sheikh Mansoor, et al. Antioxidants (Basel). 2022 Feb;11(2):225. PMC8868209, F1

ROS signaling, the activation of the MAPK cascade and redox ROS homeostasis in the cell. In biotic and abiotic stressors, the reactive oxygen species (ROS) signaling pathway is regulated by mitogen-activated protein kinases (MAPK). ROS is a common messenger that is produced in response to both the stress response and the MAPK cascade. Despite having a similar MAPK signaling regulator, the plant’s reaction to both stressors is distinct.

Automatic matches of the figure's words to Mus musculus gene names (unchecked): Mapk3, ap, Apk
